ent-11beta-Hydroxycassa-12,15-diene (cpd21383) in ModelSEED biochemistry

formula C20H32O, charge 0, mass 288.0; SMILES C=CC1=C[C@@H](O)[C@@H]2[C@H](CC[C@@H]3C(C)(C)CCC[C@@]23C)[C@@H]1C; InChIKey QVNGTMWSHFUMFR-UKQDEDAGSA-N

Synonyms: 13-ethenyl-14beta-methyl-5beta,8alpha,9beta,10alpha-podocarp-12-en-11alpha-ol; ent-11beta-hydroxy-ent-cassa-12,15-diene

KEGG C20150; MetaCyc CPD-13924; ChEBI 63662

Formed in:
- NADPH + O2 + H+ + ent-Cassa-12,15-diene => H2O + NADP + ent-11beta-Hydroxycassa-12,15-diene (rxn16707, EC 1.14.13.145)
- O2 + ent-Cassa-12,15-diene + Reduced flavin <=> H2O + H+ + Flavin + ent-11beta-Hydroxycassa-12,15-diene (rxn44222, EC 1.14.14.112)
- O2 + ent-Cassa-12,15-diene + reduced [NADPH--hemoprotein reductase] <=> H2O + H+ + ent-11beta-Hydroxycassa-12,15-diene + oxidized [NADPH--hemoprotein reductase] (rxn50044)
Consumed in:
- ent-11beta-Hydroxycassa-12,15-diene => (3alpha,14alpha)-3-hydroxy-14-methyl-13-vinylpodocarp-12-en-11-one (rxn44022)